Mestranol
Rattus norvegicus, Comparative Toxicogenomics Database, MeSH D008656

Mestranol binds to protein:
- Afp (PMID 23013281)

Interactions in context:
- [EGF protein co-treated with Mestranol] results in increased expression of MYC mRNA (PMID 12632255)
